Synechococcus elongatus PCC 7942: enzymatic reactions outside pathways, EC 5.3

Source: SynelCyc

Reactions:
- (5S,6S)-6-amino-5-hydroxycyclohexa-1,3-diene-1-carboxylate <=> (1R,6S)-6-amino-5-oxocyclohex-2-ene-1-carboxylate (EC 5.3.3.17; RXN-9031)
   enzyme: trans-2,3-dihydro-3-hydroxy-anthranilate isomerase, encoded by PhzF (SYNPCC7942_1598)
